# GSK3B (glycogen synthase kinase 3 beta) (part 2 of 2)

Organism: Homo sapiens
Source: CollecTRI2
Regulator class: candidate transcription cofactor
Content: signed links from curated resources and from text mining of abstracts (ExTRI2); counts in brackets are statements of an increase or a decrease

Repressed targets, continued:
- MAP3K4: ExTRI2 (0 up, 3 down); PMID 17726008, 22732089
- RGS4: ExTRI2 (0 up, 3 down); PMID 19369446
- NOTCH1: ExTRI2 (3 up, 3 down); PMID 19214430, 36050315, 30718708, 18343569, 33813076, 12123574, 22640738
- HTR1A: ExTRI2; PMID 37958600
- WNT10B: ExTRI2 (1 up, 1 down); PMID 26046125, 34845409
- PTEN: ExTRI2 (0 up, 7 down); PMID 33051413, 33969873, 23419777, 30456390, 16107342, 25449899, 24103758, 24366036
- RHOU: ExTRI2; PMID 23811937
- MIR580 (microRNA 580): ExTRI2; PMID 34516354
- JUN: ExTRI2 (2 up, 4 down); PMID 18765729, 24027432, 19734233, 29079416, 32259602, 25047426, 18981097, 19858210 and 1 more
- HNRNPD: ExTRI2; PMID 11903055
- LRP2: ExTRI2 (0 up, 2 down); PMID 28678521, 36922642, 20351102
- SOX9: ExTRI2 (1 up, 1 down); PMID 33609145, 17234760, 22761446
- EGLN2: ExTRI2; PMID 28036276
- GATA4: ExTRI2 (1 up, 5 down); PMID 11382772, 36279967, 33426760, 28674776
- F3: ExTRI2 (0 up, 2 down); PMID 28547925, 25881103, 28539835
- LEP: ExTRI2 (3 up, 2 down); PMID 26096168, 11829746, 10348501
- ARHGEF7: ExTRI2 (0 up, 2 down); PMID 23288365
- EPHB2: ExTRI2; PMID 19332065
- IL17RA: ExTRI2 (1 up, 1 down); PMID 29463070
- GIP: ExTRI2; PMID 27721485
- HPGDS: ExTRI2 (0 up, 2 down); PMID 21483640, 24355211
- BECN1: ExTRI2; PMID 25500539
- CDC25A: ExTRI2 (1 up, 2 down); PMID 22179823, 28096467, 18167338
- CDKN1B: ExTRI2 (3 up, 5 down); PMID 21439087, 32813289, 28762556, 19940121, 18823498, 18288891, 15297371, 31881375
- XBP1: ExTRI2 (1 up, 1 down); PMID 25821218, 30778220
- EGFR: ExTRI2 (1 up, 2 down); PMID 22493441, 34970218
- CTSD: ExTRI2; PMID 31497251
- CIB1: ExTRI2; PMID 18823498
- TOX: ExTRI2; PMID 37553428
- TYR: ExTRI2 (6 up, 6 down); PMID 10587587, 26398893, 21718286, 22484949, 12093801, 22536778, 29509689, 30417494 and 3 more
- SERPINE1: ExTRI2 (1 up, 2 down); PMID 26092126, 16968709, 20061390
- PTGS2: ExTRI2 (12 up, 18 down); PMID 10884377, 11389054, 14607840, 16371352, 29105869, 15585669, 26934497, 22258319 and 13 more
- TCAP: ExTRI2; PMID 32937135
- TP53BP1 (tumor protein p53 binding protein 1): ExTRI2; PMID 37784360
- SPOP: ExTRI2; PMID 33200474
- MGAT3 (beta-1,4-mannosyl-glycoprotein 4-beta-N-acetylglucosaminyltransferase): ExTRI2 (1 up, 2 down); PMID 29223528, 21115490
- SETD3: ExTRI2; PMID 28442573
- NPPA: ExTRI2 (4 up, 6 down); PMID 33240671, 10799529, 11382772, 16141410, 19318234, 17012357, 31063653
- PPARG: ExTRI2 (2 up, 3 down); PMID 37626040, 20672290, 30279163, 29069835, 15985551, 15711576
- NCOA3: ExTRI2; PMID 22174377, 22977234
- CCND1: ExTRI2, GOA (79 up, 83 down); PMID 27050373, 27830467, 18023328, 32813289, 17437044, 15994955, 20724593, 31770525 and 164 more
- PER2: ExTRI2 (1 up, 3 down); PMID 28162920, 22158133, 17295926, 22428012
- GSK3A: ExTRI2; PMID 21325041
- SGK1: ExTRI2 (2 up, 2 down); PMID 25003317, 28634071
- NCOA1: ExTRI2; PMID 22174377
- TPD52: ExTRI2 (0 up, 2 down); PMID 37040029
- ERG: ExTRI2; PMID 32871104
- HOXB4: ExTRI2 (0 up, 2 down); PMID 18323411, 15805245
- FUS: ExTRI2; PMID 32993098
- ZBTB24: ExTRI2; PMID 20159967
- PEX3 (peroxisomal biogenesis factor 3): ExTRI2; PMID 38097734
- PPARA: ExTRI2 (0 up, 5 down); PMID 28482409, 27010852, 27738106
- JUP: ExTRI2; PMID 25195860
- GMCL1: ExTRI2; PMID 20061376
- GYS1: ExTRI2 (0 up, 2 down); PMID 29093331, 36669277
- PPP2CB: ExTRI2; PMID 27851811
- TRAF6: ExTRI2; PMID 37443080
- EEF2 (eukaryotic translation elongation factor 2): ExTRI2 (1 up, 1 down); PMID 20708687
- DNM1L: ExTRI2 (1 up, 1 down); PMID 33084048, 36411702, 25047000
- CD86: ExTRI2 (1 up, 2 down); PMID 20672290, 26714922, 21601837
- MYOG: ExTRI2 (1 up, 2 down); PMID 31237073, 24577092
- LETMD1: ExTRI2; PMID 19435525
- MEF2D: ExTRI2 (2 up, 4 down); PMID 26346600, 19801631, 34232128, 27245668, 27277280, 30072894, 32710729
- STIM1: ExTRI2; PMID 24523925
- BTG3: ExTRI2; PMID 36999179
- CTSK: ExTRI2; PMID 29431119
- SMAD3: ExTRI2 (2 up, 3 down); PMID 24899689, 26092126, 32814818, 18172167
- DMP1: ExTRI2; PMID 22766096
- HLA-DQB2: ExTRI2; PMID 25457987
- CLDN5 (claudin 5): ExTRI2 (0 up, 4 down); PMID 23418486, 35025943, 30503192
- RELB: ExTRI2 (1 up, 2 down); PMID 21217772, 26714922
- MARK2: ExTRI2 (2 up, 1 down); PMID 16257959, 18424437
- MCL1: ExTRI2 (15 up, 19 down); PMID 35830716, 17495324, 35173161, 26087957, 36291813, 20683916, 36739272, 28281643 and 26 more
- BMP2 (bone morphogenetic protein 2): ExTRI2 (1 up, 2 down); PMID 28731198, 27501329, 19737815, 36703914
- MTDH: ExTRI2 (1 up, 3 down); PMID 26236947, 23912246
- FSHR: ExTRI2 (2 up, 2 down); PMID 34503515, 30476103
- CD274: ExTRI2 (4 up, 16 down); PMID 28167507, 33767989, 30728908, 31741753, 37541256, 31815045, 30711629, 34402138 and 12 more
- IFI27: ExTRI2; PMID 15347600
- ATP2A2: ExTRI2 (0 up, 5 down); PMID 37572431, 18408128, 15020584, 21419039, 32087034
- SDC1: ExTRI2; PMID 22936997
- CSF3: ExTRI2; PMID 34812500
- ATAT1: ExTRI2; PMID 24760594
- TWIST1: ExTRI2 (2 up, 4 down); PMID 31935687, 33271263, 24828835, 25738332, 24685987, 26515726, 26886780
- UBTF: ExTRI2 (0 up, 2 down); PMID 17063482
- MPC2: ExTRI2 (0 up, 2 down); PMID 32075767
- CDK2: ExTRI2; PMID 17961557
- DLG4: ExTRI2; PMID 32463939, 35575872, 27687706, 23864697, 29506051
- MYB: ExTRI2 (3 up, 4 down); PMID 21092141, 21795403
- CLSPN: ExTRI2 (0 up, 2 down); PMID 31362447
- TCF21: ExTRI2; PMID 31662443
- GATA3: ExTRI2 (0 up, 2 down); PMID 25627813, 36999179
- HNRNPA1: ExTRI2 (1 up, 1 down); PMID 29805711, 24550987
- YWHAZ: ExTRI2 (1 up, 1 down); PMID 17200689, 34195070
- LGR5: ExTRI2; PMID 24534551
- GPX4: ExTRI2 (2 up, 2 down); PMID 34860639, 32642794, 38056149, 37156294
- RB1 (RB transcriptional corepressor 1): ExTRI2 (1 up, 1 down); PMID 25437011, 22820424
- SCN5A: ExTRI2 (0 up, 2 down); PMID 27068063
- GCLC: ExTRI2; PMID 34273043, 32713252
- DHFR: ExTRI2; PMID 32812777
- PEX5: ExTRI2; PMID 38097734
- NFAT5: ExTRI2 (0 up, 5 down); PMID 23324178
- TCF4: ExTRI2 (1 up, 2 down); PMID 33087705, 28574827, 32631162
- JUNB: ExTRI2 (0 up, 2 down); PMID 25303440, 34921867
- ESRRB: ExTRI2; PMID 23040478, 24905170
- PRKCD: ExTRI2; PMID 16278684
- TJP1: ExTRI2 (2 up, 3 down); PMID 28824887, 28775779, 33192176, 28418919, 28418915, 26359454, 37863169
- FGF23: ExTRI2 (1 up, 1 down); PMID 26527066
- KIF2C: ExTRI2; PMID 37142638
- UCP1: ExTRI2; PMID 36209826
- STIM2: ExTRI2; PMID 24523925
- NFATC1: ExTRI2 (6 up, 7 down); PMID 32048762, 21949120, 33343576, 33789427, 22131333, 31260729, 26638989, 36235631 and 5 more
- IL17A: ExTRI2 (1 up, 1 down); PMID 32487989, 24634488
- MYH7: ExTRI2; PMID 33240671
- MYCN: ExTRI2 (1 up, 3 down); PMID 24759734, 32259094, 37627018, 20530674, 24391509, 16054035
- NFATC3: ExTRI2; PMID 30256405
- PLA2G1B: ExTRI2; PMID 15527765
- PRKAA2: ExTRI2; PMID 29642895
- MMP10: ExTRI2 (1 up, 1 down); PMID 21098706, 28935982
- TXLNG: ExTRI2 (0 up, 4 down); PMID 25880086, 32665601
- IVL: ExTRI2 (1 up, 1 down); PMID 23283814, 23649588
- CCND3: ExTRI2 (1 up, 3 down); PMID 23160194, 19571675, 17709384, 16331257
- ARC: ExTRI2; PMID 28670266
- SUFU: ExTRI2 (1 up, 1 down); PMID 34206370, 32826873, 29316328, 21317289
- NLGN1 (neuroligin 1): ExTRI2; PMID 29671709
- SRF: ExTRI2; PMID 34646152, 26129946
- KIF2B: ExTRI2; PMID 27982129
- TYRP1: ExTRI2; PMID 22536778
- HES1: ExTRI2 (0 up, 3 down); PMID 19405120, 22899673, 12794074
- LAG3: ExTRI2 (1 up, 1 down); PMID 35402914, 35750747
- KLF5: ExTRI2 (3 up, 4 down); PMID 26451280, 33691773, 36042208, 20388706, 24398687
- CTSB: ExTRI2 (1 up, 3 down); PMID 32727598, 25063079, 21952928, 24296714
- PRDX2: ExTRI2; PMID 36978950
- NCS1: ExTRI2 (0 up, 2 down); PMID 32165725
- MTOR: ExTRI2 (7 up, 11 down); PMID 23155049, 38041494, 34185111, 35755628, 19959876, 31453382, 33946516, 35235160 and 8 more
- SLC12A5: ExTRI2 (0 up, 3 down); PMID 34974081, 35645734
- MYOCD: ExTRI2 (2 up, 2 down); PMID 26129946, 16141410
- KIF1A: ExTRI2 (0 up, 2 down); PMID 33067366
- CRH: ExTRI2; PMID 9387852
- CARM1: ExTRI2 (1 up, 2 down); PMID 28637674
- PRLR: ExTRI2; PMID 18316598
- MYC: ExTRI2 (18 up, 35 down); PMID 34075790, 33568357, 36155135, 22484120, 27420729, 23357875, 33533172, 22016394 and 54 more
- RET: ExTRI2; PMID 20940044
- SMARCA4: ExTRI2; PMID 30496141
- NANOG: ExTRI2 (5 up, 13 down); PMID 22977234, 17204467, 22339667, 21689639, 29779897, 23577087, 23649588, 33060568 and 12 more
- VCAN: ExTRI2; PMID 15668231
- MMP1: ExTRI2 (2 up, 4 down); PMID 20357815, 36308873, 25714802
- GCK: ExTRI2; PMID 6240227
- EZH2: ExTRI2 (1 up, 4 down); PMID 23874688, 35606353
- TNFRSF11B: ExTRI2 (0 up, 2 down); PMID 19170762, 28731198, 28617442
- PLIN3 (perilipin 3): ExTRI2; PMID 38097734
- NR4A2: ExTRI2 (1 up, 2 down); PMID 27045591, 31443765, 35132190
- MSX2: ExTRI2; PMID 21499300
- AKT1: ExTRI2 (11 up, 10 down); PMID 22561258, 32385839, 24604208, 15252041, 33000181, 16943560, 25187832, 26637370 and 17 more
- KCNJ2: ExTRI2 (0 up, 3 down); PMID 33611692, 35080733, 34646152
- CKM (creatine kinase, M-type): ExTRI2; PMID 24577092
- CELF1: ExTRI2 (1 up, 1 down); PMID 25003008, 29203592, 31383751
- SOCS3: ExTRI2 (1 up, 1 down); PMID 31214662
- GATA6: ExTRI2; PMID 27501329
- GFPT2: ExTRI2; PMID 34923141
- NQO1: ExTRI2 (7 up, 10 down); PMID 17403689, 27108601, 30919976, 36227279, 26838164, 34471052, 32890133, 36659906 and 9 more
- SLC1A3: ExTRI2 (1 up, 1 down); PMID 25454285
- TIMP3: ExTRI2; PMID 28935982
- PPME1: ExTRI2 (1 up, 6 down); PMID 31714894, 22732552, 25219467
- LPCAT1: ExTRI2 (1 up, 1 down); PMID 21068446
- JAK2 (Janus kinase 2): ExTRI2; PMID 22087308
- CTNNB1: ExTRI2 (133 up, 255 down); PMID 24760579, 24712725, 14991743, 32813289, 19858210, 31770525, 23582741, 28824887 and 477 more
- CXCL8: ExTRI2 (4 up, 5 down); PMID 20056834, 26320152, 33396024, 15339925, 16278684, 29463070, 24602839, 16265667 and 1 more
- MYOZ1: ExTRI2; PMID 36574402
- IRS2: ExTRI2 (0 up, 2 down); PMID 20821187, 21700708
- NOX1: ExTRI2 (2 up, 2 down); PMID 20528914
- MIR132: ExTRI2; PMID 32742357
- FOXO1: ExTRI2 (1 up, 2 down); PMID 27534430, 33380497, 38000279
- BMI1: ExTRI2 (1 up, 1 down); PMID 28543447, 24038789, 27057280
- CXCL10: ExTRI2 (1 up, 1 down); PMID 20056834, 16265667
- MAPK3: ExTRI2; PMID 34967205
- NEUROG1: ExTRI2; PMID 26660108, 20386739
- RFX1: ExTRI2; PMID 26041775
- ADAMTS20: ExTRI2; PMID 24342702
- MIR29A (microRNA 29a): ExTRI2; PMID 27460630, 27523474
- CAT: ExTRI2 (1 up, 2 down); PMID 33607152, 28137917, 37866161
- ARRB1 (arrestin beta 1): ExTRI2; PMID 32184622
- MYLK: ExTRI2; PMID 18252708
- GGH: ExTRI2; PMID 24606125
- SNAI1 (snail family transcriptional repressor 1): ExTRI2 (47 up, 53 down); PMID 23582741, 20637111, 22416070, 35163593, 15448698, 25148525, 24732862, 22941694 and 89 more
- CASR: ExTRI2; PMID 32671062
- NFIL3: ExTRI2; PMID 25627813
- FTO: ExTRI2 (1 up, 3 down); PMID 38020949, 33533172, 36865322, 29777057, 36075458
- PLN: ExTRI2; PMID 32087034
- HERC4: ExTRI2; PMID 37028761
- KIDINS220: ExTRI2; PMID 23118350
- MYRF: ExTRI2 (0 up, 2 down); PMID 17166938
- TNFRSF10B: ExTRI2 (0 up, 3 down); PMID 33050333
- FBXW7: ExTRI2 (1 up, 1 down); PMID 35820501, 23575666
- KRT6A: ExTRI2; PMID 33135264
- BNIP3: ExTRI2; PMID 31936236
- PTGS1: ExTRI2 (1 up, 1 down); PMID 18584335, 26785133
- RICTOR: ExTRI2; PMID 30442946
- TRPV1: ExTRI2; PMID 22442497
- NACA2: ExTRI2 (0 up, 3 down); PMID 25880086
- ZNF322: ExTRI2; PMID 28581525
- STK38: ExTRI2 (1 up, 2 down); PMID 22142472
- MUC5AC: ExTRI2 (1 up, 1 down); PMID 22389405, 31944254
- DVL1: ExTRI2 (0 up, 2 down); PMID 10196136, 11742004
- CCN2: ExTRI2 (2 up, 6 down); PMID 23824844, 27420729, 32195172, 22110662, 32765689
- SPP1: ExTRI2 (7 up, 11 down); PMID 25565601, 26280346, 29529390, 22266849, 30177680, 29254164, 34105538
- NTSR1: ExTRI2 (0 up, 2 down); PMID 20663927
- KDR: ExTRI2 (1 up, 1 down); PMID 26935904
- POU5F1: ExTRI2, GOA (5 up, 9 down); PMID 28122350, 31998243, 23539445, 33992720, 23649588, 33060568, 22364277, 19432819 and 5 more
- SLC2A2: ExTRI2 (1 up, 2 down); PMID 27568038, 38000279
- DDIT4: ExTRI2 (0 up, 2 down); PMID 36883011, 19557001
- HIF1A: ExTRI2 (9 up, 13 down); PMID 24333432, 35355718, 35440019, 23635649, 15642371, 24408869, 36056793, 21660969 and 14 more
- TBX21 (T-box transcription factor 21): ExTRI2 (1 up, 2 down); PMID 26885856, 36999179, 33782107
- RASA1: ExTRI2; PMID 35841005
- NR1D1: ExTRI2 (1 up, 1 down); PMID 26762765, 26627259, 20534529, 21130813
- GRIN2A: ExTRI2 (1 up, 2 down); PMID 29449801, 31892408, 28720858
- FASLG: ExTRI2 (1 up, 2 down); PMID 29632726, 20530871, 21873526
- WEE1: ExTRI2 (1 up, 1 down); PMID 25616418
- SOD1: ExTRI2 (1 up, 2 down); PMID 32713252, 31125824, 34685754
- IL2: ExTRI2 (1 up, 3 down); PMID 20506162, 10880530
- PTPA: ExTRI2 (3 up, 5 down); PMID 25344882, 21554241, 17433504, 22732552
- CFTR: ExTRI2; PMID 32630830
- IL33R: ExTRI2; PMID 22660580
- IL10: ExTRI2 (13 up, 34 down); PMID 18056366, 25627813, 27405597, 30690344, 25412261, 19175796, 21877248, 23516971 and 25 more
- PTTG1: ExTRI2 (1 up, 2 down); PMID 35988650, 21757741
- NOS3: ExTRI2 (3 up, 2 down); PMID 15375508, 24228880, 21074540, 12600720
- LAMB1: ExTRI2 (0 up, 2 down); PMID 18701453
- WNT2: ExTRI2 (0 up, 4 down); PMID 21931595, 28981597, 29215720, 17643369
- MAP3K5: ExTRI2 (6 up, 6 down); PMID 27221474, 33691773, 21515258
- ADAM11: ExTRI2; PMID 24342702
- COX4I1: ExTRI2; PMID 26785133
- PPARGC1A: ExTRI2 (3 up, 12 down); PMID 22384829, 31738957, 34374497, 18946175, 26384655, 31903103, 28943449, 32729236 and 4 more
- ANXA1: ExTRI2; PMID 26851642
- TOX2: ExTRI2; PMID 37553428
- CCN5 (cellular communication network factor 5): ExTRI2 (0 up, 2 down); PMID 27420729, 22110662
- EPCAM: ExTRI2; PMID 30177680
- PDCD1: ExTRI2 (0 up, 2 down); PMID 37553428, 26885856, 37446081
- MEF2A: ExTRI2 (0 up, 2 down); PMID 23137781, 19801631
- PIM1: ExTRI2; PMID 33568357
- KITLG: ExTRI2 (0 up, 2 down); PMID 24116170
- TCF7L2: ExTRI2 (0 up, 2 down); PMID 20122174, 20654575, 30824849
- AHR: ExTRI2; PMID 34198826
- PKP3: ExTRI2; PMID 34058472
- WNT1: ExTRI2; PMID 31499069
- CSF3R: ExTRI2; PMID 23820376
- CBS: ExTRI2; PMID 36711154
- NACA: ExTRI2; PMID 25880086
- MYOD1: ExTRI2; PMID 31237073
- S100A9: ExTRI2; PMID 23649588
- EGR1 (early growth response 1): ExTRI2; PMID 36240645, 16912034
- PITX2: ExTRI2; PMID 22974347
- CDK4: ExTRI2 (2 up, 3 down); PMID 19571675, 27708248, 32678196, 27670681, 26315788
- KCNJ5: ExTRI2 (0 up, 2 down); PMID 24458356
- GCG: ExTRI2; PMID 27721485
- PTK2B: ExTRI2; PMID 27316313
- PTPN1: ExTRI2; PMID 21554241
- TCF7: ExTRI2 (1 up, 3 down); PMID 33190828, 17329570, 36802434, 28621459
- INS: ExTRI2 (1 up, 1 down); PMID 26956881, 31529929
- ABCC3: ExTRI2; PMID 27709738
- NEUROD2: ExTRI2; PMID 26660108
- SELE: ExTRI2; PMID 16501492
- CFLAR: ExTRI2 (7 up, 4 down); PMID 36644866, 33050333, 29445085, 30666163, 23051669
- HSPA1A: ExTRI2 (0 up, 2 down); PMID 20926391, 23494401
- FN1: ExTRI2 (3 up, 3 down); PMID 17200689, 21549192, 22270399, 32062358, 35426224, 34130288, 34576234
- PYGO2: ExTRI2; PMID 35707871
- PAXIP1: ExTRI2; PMID 37784360
- CDKN2B: ExTRI2 (1 up, 1 down); PMID 18367454, 31118799
- DCTN6: ExTRI2 (0 up, 5 down); PMID 21439087, 31118799, 24751519, 15297371, 35748106
- SMURF2: ExTRI2; PMID 33168412
- KLF13 (KLF transcription factor 13): ExTRI2; PMID 22797700
- FXR1: ExTRI2; PMID 33866994, 26240334, 32893934
- DIO1: ExTRI2; PMID 3338415
- ITCH: ExTRI2; PMID 36644866
- HTR2C: ExTRI2 (0 up, 2 down); PMID 27723376
- THBD: ExTRI2; PMID 22406829
- DHCR24: ExTRI2 (0 up, 2 down); PMID 36302480
- SELL: ExTRI2; PMID 22814108, 25575058
- SLC1A5: ExTRI2; PMID 34075790
- TUSC7 (tumor suppressor candidate 7): ExTRI2; PMID 33724400
- BDNF: ExTRI2 (10 up, 8 down); PMID 27235578, 21945540, 30188517, 30718708, 34967205, 30632435, 31951826, 21663752 and 11 more
- IRS1: ExTRI2 (0 up, 3 down); PMID 20821187, 22897579, 36085523, 25883115, 18430969
- WNT16: ExTRI2; PMID 28731198
- NQO2 (N-ribosyldihydronicotinamide:quinone dehydrogenase 2): ExTRI2 (0 up, 2 down); PMID 31919413
- ACTA1: ExTRI2 (4 up, 6 down); PMID 33240671, 36610224, 28061416, 36546840, 18346908, 32776713, 28381600, 34235177 and 2 more
- NUMB: ExTRI2; PMID 23649620
- CD40: ExTRI2 (3 up, 3 down); PMID 22580404, 26714922, 21601837
- HNF4A: ExTRI2 (1 up, 9 down); PMID 14734535, 16945989, 36194001, 21779446, 31212375, 23100427, 19429245, 15723355 and 3 more
- ASPH: ExTRI2 (0 up, 3 down); PMID 18478238, 29607347, 26029741
- E2F3 (E2F transcription factor 3): ExTRI2; PMID 33060568
- CHEK1: ExTRI2 (0 up, 2 down); PMID 31362447
- KEAP1: ExTRI2 (0 up, 2 down); PMID 32713252, 22964642
- C3: ExTRI2; PMID 25179772
- DUSP1: ExTRI2; PMID 30597158
- PTPN6: ExTRI2; PMID 27614023
- TNFSF11: ExTRI2 (1 up, 2 down); PMID 28731198, 28617442, 30522177, 27284338, 26722385
- BGLAP: ExTRI2 (1 up, 1 down); PMID 22766096, 31410155
- EDIL3: ExTRI2; PMID 26374165
- HELLS: ExTRI2 (1 up, 1 down); PMID 28042322
- FGF2: ExTRI2; PMID 34812500
- MYD88: ExTRI2; PMID 31074165
- FGF10: ExTRI2; PMID 25057305
- NR0B2: ExTRI2 (1 up, 1 down); PMID 29452207
- MYH2: ExTRI2; PMID 31237073
- VRK2: ExTRI2 (0 up, 3 down); PMID 27377031
- DMPK: ExTRI2 (1 up, 1 down); PMID 31383751
- MIR182: ExTRI2; PMID 24335145
- SHH: ExTRI2; PMID 30718708
- PIN1: ExTRI2; PMID 23469846, 29352484
- BAK1: ExTRI2 (1 up, 2 down); PMID 32827690, 30123351
- SYT1: ExTRI2; PMID 24420785
- RIF1: ExTRI2; PMID 37784360
- ID3: ExTRI2; PMID 21354309
- ATP1A1 (ATPase Na+/K+ transporting subunit alpha 1): ExTRI2; PMID 22974347
- KLK3: ExTRI2 (1 up, 1 down); PMID 14988390, 18687691
- RNF220: ExTRI2; PMID 25266658
- SLC2A1: ExTRI2 (1 up, 2 down); PMID 18650261, 1999492, 34857022, 27470495
- AXIN2 (axin 2): ExTRI2 (1 up, 3 down); PMID 20454507, 25545365, 22672822, 29387236, 19228266
- SREBF1: ExTRI2 (4 up, 5 down); PMID 15466874, 23880101, 24458356, 30978208, 28111010, 16825193
- EPO: ExTRI2; PMID 34812500
- PPP2CA: ExTRI2; PMID 22732552, 25219467, 25107557
- TFEB: ExTRI2 (1 up, 2 down); PMID 30158533, 30165626
- CCN4: ExTRI2 (1 up, 1 down); PMID 21376054, 33190828
- MZF1: ExTRI2; PMID 33533172
- NEUROG2 (neurogenin 2): ExTRI2 (1 up, 1 down); PMID 33964281, 22674256
- TAGLN: ExTRI2 (3 up, 1 down); PMID 26129946, 18252708
- ZEB2: ExTRI2 (1 up, 1 down); PMID 30825262, 25435948
- CXCL1: ExTRI2; PMID 20056834
- TWIST2: ExTRI2; PMID 24944676
- LEF1: ExTRI2 (2 up, 6 down); PMID 20454507, 25840567, 24319657, 17329570, 25545365, 20018240, 24685987, 12052822
- DPYSL2: ExTRI2 (2 up, 7 down); PMID 35203376, 31453382, 30699850, 33548343, 23275173, 29758318, 36621846, 33359140 and 15 more
- CDH2: ExTRI2 (2 up, 1 down); PMID 22810307, 31026063
- DEFB4A: ExTRI2 (0 up, 5 down); PMID 20634980, 17982039
- SIRT6: ExTRI2; PMID 28130175
- MAP3K7: ExTRI2 (1 up, 1 down); PMID 31562256, 37443080
- LSM2: ExTRI2; PMID 36999179
- MAML1 (mastermind like transcriptional coactivator 1): ExTRI2 (0 up, 2 down); PMID 19740771
- PTPN11 (protein tyrosine phosphatase non-receptor type 11): ExTRI2 (1 up, 2 down); PMID 22325465, 19542364, 20872791
- RAF1: ExTRI2; PMID 23288365
- ANGPT2 (angiopoietin 2): ExTRI2; PMID 34812500
- STARD7: ExTRI2; PMID 19679347
- NUCLEOLIN: ExTRI2; PMID 24333432
- ATOH1: ExTRI2 (0 up, 2 down); PMID 26017781, 29786668
- HSPA4: ExTRI2 (3 up, 6 down); PMID 24923353, 20090934, 23043959, 23065523, 11080191, 9774677, 26441681, 22824801
- PPRC1: ExTRI2; PMID 27789709
- SKP2: ExTRI2 (0 up, 2 down); PMID 18408738, 20513428, 25165777, 29343851
- GJA1: ExTRI2 (1 up, 3 down); PMID 28962480, 24015194, 34646152, 22238425, 24610920
- PRKAB1: ExTRI2 (0 up, 3 down); PMID 22214783, 29793508, 30037362, 27534430

Targets with no sign in the literature, given a positive sign by the database's default rules (163):
- NDRG2: ExTRI2; PMID 23900729
- SLC40A1: ExTRI2; PMID 37156294
- ABLIM1: ExTRI2; PMID 35168370
- RAPGEF1 (Rap guanine nucleotide exchange factor 1): ExTRI2; PMID 33450305
- PPID: ExTRI2; PMID 19498210
- MERTK: ExTRI2; PMID 36422999
- DMD: ExTRI2; PMID 18677563
- GLI2: ExTRI2; PMID 18455992
- NRF1: ExTRI2; PMID 18845810
- NFKB1: ExTRI2; PMID 12871932
- PLK4: ExTRI2; PMID 36975767
- MEF2C (myocyte enhancer factor 2C): ExTRI2; PMID 23137781
- TRIB3 (tribbles pseudokinase 3): ExTRI2; PMID 8382016
- PIAS4: ExTRI2; PMID 27162139
- FANCL: ExTRI2; PMID 23783032
- KLC2: ExTRI2; PMID 32463939, 20534517
- PLEKHO1: ExTRI2; PMID 24777252
- TCF12: ExTRI2; PMID 35750753
- CABYR: ExTRI2; PMID 15752768
- GNA13: ExTRI2; PMID 25193986
- CDH5: ExTRI2; PMID 21549192
- APOE: ExTRI2; PMID 20679343
- DPYSL3: ExTRI2; PMID 24586346, 20410116
- RXRA: ExTRI2; PMID 23389291
- CERS5: ExTRI2; PMID 31082617
- ILK: ExTRI2; PMID 17490631, 28097141
- SLC34A1: ExTRI2; PMID 30306852
- CEBPD: ExTRI2; PMID 25771860
- CTPS1: ExTRI2; PMID 33682722
- ESR2 (estrogen receptor 2): ExTRI2; PMID 22586270
- PI4K2A: ExTRI2; PMID 32463939
- GPHN: ExTRI2; PMID 21173228, 29379879, 24165455, 23408424
- APBB1: ExTRI2; PMID 28963516
- IKBKG: ExTRI2; PMID 27929056, 35743220
- NPY: ExTRI2; PMID 10029567
- CLUH: ExTRI2; PMID 35051222
- GJC1: ExTRI2; PMID 22420773
- SOX11: ExTRI2; PMID 34431536
- IGF2R: ExTRI2; PMID 21047779
- SNRK: ExTRI2; PMID 33875647
- DSP: ExTRI2; PMID 25733715
- STRN (striatin): ExTRI2; PMID 30559394
- MAP2K2: ExTRI2; PMID 33682722
- BSG: ExTRI2; PMID 21532623
- EGF: ExTRI2; PMID 36008580
- GJB3: ExTRI2; PMID 22420773
- SF3B1 (splicing factor 3b subunit 1): ExTRI2; PMID 30118183
- SOX4: ExTRI2; PMID 34431536
- LEPR: ExTRI2; PMID 21030790, 10029567, 9166683, 9724018, 37809507, 15725677
- DEAF1: ExTRI2; PMID 37958600
- POU1F1: ExTRI2; PMID 24606125
- RBM8A: ExTRI2; PMID 30118183
- HDAC2: ExTRI2; PMID 33682722
- F11R: ExTRI2; PMID 31075901, 15657074
- PGM2: ExTRI2; PMID 24558105
- RMDN1 (regulator of microtubule dynamics 1): ExTRI2; PMID 12421363, 12409305, 20049527, 11326302
- IGLV2-8 (immunoglobulin lambda variable 2-8): ExTRI2; PMID 25615535
- HNRNPH3: ExTRI2; PMID 33682722
- CDK5: ExTRI2; PMID 25064440
- TOP2A: ExTRI2; PMID 21254166
- CXADR: ExTRI2; PMID 23166798
- TRPC3: ExTRI2; PMID 36334642
- IMMTP1: ExTRI2; PMID 35051222
- TFRC: ExTRI2; PMID 37156294
- IL3 (interleukin 3): ExTRI2; PMID 30118183
- VDAC2: ExTRI2; PMID 33682722
- STMN2: ExTRI2; PMID 22577147
- SGK3: ExTRI2; PMID 12054501
- KIF18A: ExTRI2; PMID 30336983
- CDKN2A: ExTRI2; PMID 35166234
- NPM1: ExTRI2; PMID 30118183
- SLC3A2: ExTRI2; PMID 35567291
- SRSF2: ExTRI2; PMID 30118183, 33934221
- SCN2A: ExTRI2; PMID 35457230
- MACF1: ExTRI2; PMID 21295692
- RAPH1: ExTRI2; PMID 29555900, 37632751
- PIK3CD: ExTRI2; PMID 29057057
- PEG10: ExTRI2; PMID 28992046
- FBN1 (fibrillin 1): ExTRI2; PMID 36800836
- CSF2: ExTRI2; PMID 26320152, 15123671
- TRPM2: ExTRI2; PMID 22188973
- CD19: ExTRI2; PMID 22546857
- CDC42 (cell division cycle 42): ExTRI2; PMID 36977438
- TH: ExTRI2; PMID 17157278
- SIRT2: ExTRI2; PMID 31105527
- NIN: ExTRI2; PMID 17102634, 26948279
- PLAC8: ExTRI2; PMID 32934697
- HOXB8: ExTRI2; PMID 30336983
- RARB: ExTRI2; PMID 31938062
- RCAN1: ExTRI2; PMID 33863784
- SLC6A8: ExTRI2; PMID 30306852
- POSTN: ExTRI2; PMID 10884377
- FOXP2: ExTRI2; PMID 33359140
- GJB1: ExTRI2; PMID 22420773
- DLK1: ExTRI2; PMID 30336983
- PTP4A2: ExTRI2; PMID 25193986
- DHX33: ExTRI2; PMID 36403931
- SMO: ExTRI2; PMID 32576205
- ORAI1: ExTRI2; PMID 26792278
- CNR2: ExTRI2; PMID 3091084
- CAPN1: ExTRI2; PMID 33682722
- PER3: ExTRI2; PMID 18302991
- SST: ExTRI2; PMID 19220704
- MIR206: ExTRI2; PMID 32561809, 31792344
- CD1B: ExTRI2; PMID 20672290
- NOTCH2: ExTRI2; PMID 12794074
- SCN8A: ExTRI2; PMID 35457230
- TCF3: ExTRI2; PMID 23040478
- SYNJ2: ExTRI2; PMID 30188517
- KCNN4: ExTRI2; PMID 33611692
- BCL2A1: ExTRI2; PMID 23051669
- TXK: ExTRI2; PMID 22837212
- SERP1: ExTRI2; PMID 35419615
- TNFSF14: ExTRI2; PMID 30336983
- SOX5 (SRY-box transcription factor 5): ExTRI2; PMID 31325096
- NPY4R: ExTRI2; PMID 29140585
- DZIP1: ExTRI2; PMID 25860027
- TTBK1: ExTRI2; PMID 32891070
- MIF: ExTRI2; PMID 35567291
- SLC5A1 (solute carrier family 5 member 1): ExTRI2; PMID 30306852
- HTR1B: ExTRI2; PMID 22912839
- ATXN3: ExTRI2; PMID 17434145
- BCL2L14: ExTRI2; PMID 30336983
- MUC1: ExTRI2; PMID 9819408
- BAG1: ExTRI2; PMID 18291594
- GSPT1: ExTRI2; PMID 33819920
- CYP2E1: ExTRI2; PMID 26259606
- EIF2S2: ExTRI2; PMID 21360572
- ATP6AP2: ExTRI2; PMID 24990896
- CASQ2: ExTRI2; PMID 30336983
- BCL2L12: ExTRI2; PMID 22262180, 29749471
- MOB1A: ExTRI2; PMID 30069702
- NRXN1 (neurexin 1): ExTRI2; PMID 22832527
- PXN: ExTRI2; PMID 25239564
- PHF6: ExTRI2; PMID 30118183
- FZD5: ExTRI2; PMID 21304492
- STMN3 (stathmin 3): ExTRI2; PMID 22577147
- SRC: ExTRI2; PMID 35625853, 21554241
- SPI1: ExTRI2; PMID 33188146
- RGPD2: ExTRI2; PMID 10375398
- SPON2: ExTRI2; PMID 25751394
- REL: ExTRI2; PMID 30171855
- KCNQ2: ExTRI2; PMID 20592205, 16733521
- CYLD: ExTRI2; PMID 23347154
- LOX: ExTRI2; PMID 28380254
- EIF2B5: ExTRI2; PMID 26974342
- TGM1: ExTRI2; PMID 17916213
- PIEZO2: ExTRI2; PMID 30336983
- OLA1: ExTRI2; PMID 35440019
- SPAG5: ExTRI2; PMID 18055457
- POMC: ExTRI2; PMID 8392499, 36977433
- PON2: ExTRI2; PMID 27322774
- GLO1: ExTRI2; PMID 34273043
- HCN4: ExTRI2; PMID 30502054
- GRM5: ExTRI2; PMID 36105302
- SLC17A7: ExTRI2; PMID 29706865
- WWOX: ExTRI2; PMID 22193544
- MALAT1: ExTRI2; PMID 36649031
- STX1A: ExTRI2; PMID 26692932
- MYCL (MYCL proto-oncogene, bHLH transcription factor): ExTRI2; PMID 1312697
- PELP1: ExTRI2; PMID 26627258
- EPAS1: ExTRI2; PMID 21253820
- ELAVL1: ExTRI2; PMID 19014379
